PALS1: pathway-derived functional interactions
Reactome functional interaction network. Organism: Homo sapiens.

- PALS1 inhibits (-) [inhibition, same complex, shared input] CRB3, PATJ.